Pathway: alpha-ribazole biosynthesis
Organism: Shewanella baltica (strain OS185)

Class: Nucleoside biosynthesis

Sub-pathway: alpha-ribazole from 5,6-dimethylbenzimidazole
Step 1 of 2: Nicotinate-nucleotide--dimethylbenzimidazole phosphoribosyltransferase, gene cobT (Shew185_0977), UniProt A6WJZ1, EC 2.4.2.21
  5,6-dimethylbenzimidazole + nicotinate beta-D-ribonucleotide = alpha-ribazole 5'-phosphate + nicotinate + H(+) [RHEA:11196]
  Evidence for the pathway: by sequence model
